WIF1: pathway-derived functional interactions
Reactome functional interaction network. Organism: Homo sapiens.

WIF1 inhibits (-) [inhibition, same reaction] LRP6.
WIF1 inhibits (-) [inhibition] FZD1, FZD2, WNT1, WNT8A, WNT8B.
WIF1 is functionally linked, without direction, to [same complex, same reaction, shared input] WNT3A.
WIF1 is functionally linked, without direction, to [same complex, shared input] WNT4, WNT5A, WNT9A.
WIF1 is functionally linked, without direction, to [same reaction] DKK1, KREMEN2, SFRP1, SFRP2, SOST.